Kinetic measurements of one enzymatic reaction
Talaromyces emersonii: xylan 1,4-beta-xylosidase (EC 3.2.1.37).
  - forward direction; rate law Michaelis-Menten; recombinant; pH 4, 40 °C; kcat 0.002 ± 0.0001 s^-1, Km(Xylobiose) 0.00019 M, concentration(Xylobiose) 0.0001 to 0.001 M
Trichoderma reesei: xylan 1,4-beta-xylosidase (EC 3.2.1.37).
  - forward direction; rate law Michaelis-Menten; recombinant; pH 4, 40 °C; concentration(Xylobiose) 0.0001 to 0.001 M, kcat 0.0044 ± 0.0001 s^-1, Km(Xylobiose) 0.0004 ± 0.0003 M

Reaction: H2O + Xylobiose <-> 2 beta-D-Xylose (SABIO-RK)